Organism: Arabidopsis thaliana
Source: PlantGSEA

Genes (18):
AT1G06020, AT1G11370, AT1G77405, AT2G22760, AT5G52770, AT5G58680, CLE16, DRP3A, DRP3B, DRP5A, FTM1, FTSH6, LHCB4.3, MYB87, PCAP1, PEN3, RALFL14, SPCH

Gene set: LEAF_EPIDERMIS
PO:0006016 leaf epidermis
Authors: TAIR workers
Collection: PO
